Organism: Zygosaccharomyces bailii

Sub-pathway: D-glyceraldehyde 3-phosphate from glycerone phosphate
Step 1 of 1: Triosephosphate isomerase, gene TPI1, UniProt Q9C401, EC 5.3.1.1
  D-glyceraldehyde 3-phosphate = dihydroxyacetone phosphate [RHEA:18585]

Pathway: glycolysis (carbohydrate degradation) in Zygosaccharomyces bailii.
